Pathway: bacteriochlorophyll biosynthesis (light-independent)
Organism: Dinoroseobacter shibae (strain DSM 16493 / NCIMB 14021 / DFL 12)

Class: Porphyrin-containing compound metabolism

Member: Light-independent protochlorophyllide reductase subunit B, gene bchB (Dshi_3535), UniProt A8LQ28, EC 1.3.7.7
  chlorophyllide a + oxidized 2[4Fe-4S]-[ferredoxin] + 2 ADP + 2 phosphate = protochlorophyllide a + reduced 2[4Fe-4S]-[ferredoxin] + 2 ATP + 2 H2O [RHEA:28202]
  Cofactors: [4Fe-4S] cluster
  Evidence for the pathway: by sequence model
Member: Light-independent protochlorophyllide reductase iron-sulfur ATP-binding protein, gene bchL (Dshi_3537), UniProt A8LQ30, EC 1.3.7.7
  chlorophyllide a + oxidized 2[4Fe-4S]-[ferredoxin] + 2 ADP + 2 phosphate = protochlorophyllide a + reduced 2[4Fe-4S]-[ferredoxin] + 2 ATP + 2 H2O [RHEA:28202]
  Cofactors: [4Fe-4S] cluster
  Evidence for the pathway: by sequence model
Member: Light-independent protochlorophyllide reductase subunit N, gene bchN (Dshi_3534), UniProt A8LQ27, EC 1.3.7.7
  chlorophyllide a + oxidized 2[4Fe-4S]-[ferredoxin] + 2 ADP + 2 phosphate = protochlorophyllide a + reduced 2[4Fe-4S]-[ferredoxin] + 2 ATP + 2 H2O [RHEA:28202]
  Cofactors: [4Fe-4S] cluster
  Evidence for the pathway: by sequence model
